Automatic matches of the figure's words to Homo sapiens gene names (unchecked): IL1B, HMGB1, TLR4, TLR9, ICAM1, VCAM1, MFN2
Automatic matches of the figure's words to Mus musculus gene names (unchecked): Hmgb1, Tlr4, Tlr9, Mfn2

Caption: The response of activated KCs to reperfusion is bifunctional with the secretion of both pro-inflammatory and anti-inflammatory factors. TNF-α, IL-1β, IL-18, IFN-γ, and IL-12 secreted by KCs show a pro-inflammatory effect, in contrast, IL-10 and HO-1/Nfr2 pathway contribute to the anti-inflammatory regulation.JNK, c-Jun N-terminal kinase; PGC-1α, peroxisome proliferator-activated receptor-γ co-activator 1α; Mfn-2, mitofusion 2; VCAM-1, vascular adhesion molecule 1; MIP-2, macrophage inflammatory protein 2.
Paper: Dual Effect of Hepatic Macrophages on Liver Ischemia and Reperfusion Injury during Liver Transplantation. Tian-Fei Lu, et al. Immune Netw. 2018 Jun;18(3):e24. PMC6026692, F2
Pathway figure: Dual Effect of Hepatic Macrophages on Liver Ischemia and Reperfusion Injury during Liver Transplantation
